ENO1
Type: protein
Organism: Homo sapiens
Identifier: P06733
Protein name: Alpha-enolase

Targets:
ENO1 up-regulates the quantity of phosphonatoenolpyruvate (small molecule) by chemical modification. PMID 29767008
ENO1 down-regulates the quantity of 2-phosphonato-D-glycerate(3-) (small molecule) by chemical modification. PMID 29767008
ENO1 represses the expression of MYC by transcriptional regulation. PMID 2005901